L-valine biosynthesis in Methanococcus maripaludis (strain C7 / ATCC BAA-1331)

Class: Amino-acid biosynthesis

Sub-pathway: L-valine from pyruvate
Step 2 of 4: Ketol-acid reductoisomerase (NADP(+)), gene ilvC (MmarC7_1680), UniProt A6VJW0, EC 1.1.1.86
  (2R)-2,3-dihydroxy-3-methylbutanoate + NADP(+) = (2S)-2-acetolactate + NADPH + H(+) [RHEA:22068]
  (2R,3R)-2,3-dihydroxy-3-methylpentanoate + NADP(+) = (S)-2-ethyl-2-hydroxy-3-oxobutanoate + NADPH + H(+) [RHEA:13493]
  Cofactors: Mg(2+)
  Evidence for the pathway: by sequence model
Step 3 of 4: Dihydroxy-acid dehydratase, gene ilvD (MmarC7_1320), UniProt A6VIV7, EC 4.2.1.9
  (2R)-2,3-dihydroxy-3-methylbutanoate => 3-methyl-2-oxobutanoate + H2O [RHEA:24809]
  (2R,3R)-2,3-dihydroxy-3-methylpentanoate => (S)-3-methyl-2-oxopentanoate + H2O [RHEA:27694]
  Cofactors: [2Fe-2S] cluster, Mg(2+)
  Function: Functions in the biosynthesis of branched-chain amino acids. Catalyzes the dehydration of (2R,3R)-2,3-dihydroxy-3-methylpentanoate (2,3-dihydroxy-3-methylvalerate) into 2-oxo-3-methylpentanoate (2-oxo-3-methylvalerate) and of (2R)-2,3-dihydroxy-3-methylbutanoate (2,3-dihydroxyisovalerate) into 2-oxo-3-methylbutanoate (2-oxoisovalerate), the penultimate precursor to L-isoleucine and L-valine, respectively.
  Evidence for the pathway: by sequence model
